Reaction: 50 beta-D-glucose (MNXM1364060) + 250 alpha-D-glucose 1-phosphate (MNXM1364214) = Starch n=300 repeat units (80 repeat units amylose, 220 repeat units amylopectin, corresponds to maize starch) (MNXM146233) + 250 phosphate (MNXM9) + 49 H2O (WATER)
Not balanced or not checked.
Compounds:
- beta-D-glucose (MNXM1364060; chebi:15903), C6H12O6, charge 0, SMILES OC[C@H]1O[C@@H](O)[C@H](O)[C@@H](O)[C@@H]1O
- alpha-D-glucose 1-phosphate (MNXM1364214; chebi:58601), C6H11O9P, charge -2, SMILES O=P([O-])([O-])O[C@H]1O[C@H](CO)[C@@H](O)[C@H](O)[C@H]1O
- Starch n=300 repeat units (80 repeat units amylose, 220 repeat units amylopectin, corresponds to maize starch) (MNXM146233; biggM:starch300)
- phosphate (MNXM9; chebi:43474), HO4P, charge -2, SMILES [H]OP(=O)([O-])[O-]
- H2O (WATER; mnx:WATER), H2O, charge 0, SMILES [H]O[H]

The same reaction in each source database:
- ModelSEED: 49 H2O + 250 Phosphate + starch n=300 repeat units (80 repeat units amylose, 220 repeat units amylopectin, corresponds to maize starch) = 250 Glucose-1-phosphate + 50 beta-D-Glucose

Names: degradation of starch300 by phosphorylase, amylase, dextrinase, maltase (chloroplast), 1:5 glc-B:g1p (dark-dep rxn); R_STARCH300DEGR2B; degradation of starch300 by phosphorylase, amylase, dextrinase, maltase, 1:5 glc-B:g1p (dark-dep rxn)

Source identifiers: ModelSEED rxn35508
MetaNetX MNXR180954
